Relations of Homo sapiens PTPRK in HumanCyc, through Pathway Commons
The pairs below are inferred automatically from reactions and complexes. Any citations are for those, not for the pair itself.

PTPRK catalyses a step that precedes the step catalysed by SELENOO [PMID 30270044]; TPST1 [PMID 9501187]; TPST2.